Organism: Yersinia pestis (strain Pestoides F)

Member: Thymidylate synthase, gene thyA (YPDSF_1702), UniProt A4TLC5, EC 2.1.1.45
  dUMP + (6R)-5,10-methylene-5,6,7,8-tetrahydrofolate = 7,8-dihydrofolate + dTMP [RHEA:12104]
  Location: Cytoplasm
  Function: Catalyzes the reductive methylation of 2'-deoxyuridine-5'-monophosphate (dUMP) to 2'-deoxythymidine-5'-monophosphate (dTMP) while utilizing 5,10-methylenetetrahydrofolate (mTHF) as the methyl donor and reductant in the reaction, yielding dihydrofolate (DHF) as a by-product. This enzymatic reaction provides an intracellular de novo source of dTMP, an essential precursor for DNA biosynthesis.
  Evidence for the pathway: by sequence model

Pathway: dTTP biosynthesis (pyrimidine metabolism) in Yersinia pestis (strain Pestoides F).
